imidapril
Mus musculus, Comparative Toxicogenomics Database, MeSH C065166

Effects on cell and tissue processes:
- imidapril results in decreased regulation of blood pressure, in Cardiovascular System (PMID 10862828, 8028230)
